CCDC185 (chromosome 1 open reading frame 65)
Signalling relations curated in SPIKE. Organism: Homo sapiens.

- Interacts with: PDLIM7 (Y2H) [PMID 16189514]; KRTAP4-12 (Y2H) [PMID 16189514]; CCDC85B (Y2H) [PMID 16189514]; CALCOCO2 (Y2H) [PMID 16189514]; KRT15 (Y2H) [PMID 16189514]; MAGEA11 (Y2H) [PMID 16189514]; MDFI (Y2H) [PMID 16189514]